(R)-4-Dehydropantoate (cpd00775) in ModelSEED biochemistry

formula C6H9O4, charge -1, mass 145.0; SMILES CC(C)(C=O)[C@@H](O)C(=O)[O-]; InChIKey HVMPYIKTQSOMHA-BYPYZUCNSA-M

Synonyms: (2R)-2-hydroxy-3,3-dimethyl-4-oxobutanoate; (R)-4-dehydropantoate anion; (R)-4-dehydropantoate(1-)

KEGG C01053; MetaCyc CPD-376; ChEBI 57849

Formed in:
- NAD + Pantoate <=> NADH + H+ + (R)-4-Dehydropantoate (rxn01789, EC 1.1.1.106)
Consumed in:
- H2O + NAD + (R)-4-Dehydropantoate => NADH + 2 H+ + (R)-3,3-Dimethylmalate (rxn02289, EC 1.2.1.33)